Relations of Homo sapiens TTTY19 in Comparative Toxicogenomics Database, through Pathway Commons

TTTY19 is affected by benzo[a]pyrene [PMID 27901495].